Caption: HMF metabolism in bacteria. (A) The HMF metabolic pathway, responsible for the catabolism of HMF and furfuryl alcohol into 2‐ketoglutarate via 2‐furoic acid. Enzymes specific to different strains with analogous roles are listed. (B) Genetic organisation of the P. umsongensis GO16 hmf cluster
Paper: Characterisation and Harnessing of 5‐Hydroxymethylfurfural Metabolism in Pseudomonas umsongensis GO16 for the Production of 2,5‐Furandicarboxylic Acid. Rhys Orimaco, et al. Microb Biotechnol. 2025 May;18(5). PMC12064950, F1
Pathway figure: HMF metabolism in bacteria
